secretoglobin family 1D
KEGG ortholog K25466
Symbol: SCGB1D

Functional classification
  KEGG Orthology (KO) > Not Included in Pathway or Brite > Unclassified: signaling and cellular processes > Signaling proteins

Genes in model organisms
  Homo sapiens (human): SCGB1D2, SCGB1D1, SCGB1D4
  Mus musculus (house mouse): Gm38656
  Rattus norvegicus (rat): Scgb1d4, Scgb1d2, Scgb1d2l1

References
  Zhao C et al. Lipophilins: human peptides homologous to rat prostatein. Biochem Biophys Res Commun 256:147-55 (1999) PMID:10066439
  Choi MS et al. IFN-gamma stimulates the expression of a novel secretoglobin that regulates chemotactic cell migration and invasion. J Immunol 172:4245-52 (2004) PMID:15034037
